A KEGG ortholog group

Functional classification:
- KEGG Orthology (KO) > Brite Hierarchies > Protein families: metabolism > Polyketide biosynthesis proteins
- Polyketide biosynthesis proteins > Polyketide synthase (PKS) > Modular type I PKS > trans-AT PKS > Difficidin PKS

Name of this ortholog: difficidin synthase DfnH
KEGG ortholog K25853
Symbol: dfnH

Cross-references:
- COG: COG3321 COG1028 COG0236

References:
- Al-Dhelaan R et al. Condensation-Incompetent Ketosynthase Inhibits trans-Acyltransferase Activity. ACS Chem Biol 14:304-312 (2019) doi:10.1021/acschembio.8b01043
- Chen XH et al. Comparative analysis of the complete genome sequence of the plant growth-promoting bacterium Bacillus amyloliquefaciens FZB42. Nat Biotechnol 25:1007-14 (2007) doi:10.1038/nbt1325
- Chen XH et al. Structural and functional characterization of three polyketide synthase gene clusters in Bacillus amyloliquefaciens FZB 42. J Bacteriol 188:4024-36 (2006) doi:10.1128/JB.00052-06
